# (S)-Mandelonitrile
KEGG compound C02615
Also called: (S)-Benzaldehyde cyanohydrin

[Properties]
  Formula: C8H7NO
  Exact mass: 133.0528
  Mol weight: 133.1473

[Cross-references]
  PubChem: 5600
  ChEBI: 36941
  PDB-CCD: MNN[PDBj]
  NIKKAJI: J74.251A
